C1y-C6a:C1y+N4y+*-*+*+O6a:O2x-O6a; O2x-O6a:C1y-*:C1y-C6a
KEGG reaction class RC03252 (atom-type changes at the reaction centre, the different atoms and the matched atoms)

## Substrate-product pairs
- Formate / Aminoimidazole ribotide

## Reactions
- Aminoimidazole ribotide + S-Adenosyl-L-methionine <=> 4-Amino-2-methyl-5-(phosphooxymethyl)pyrimidine + 5'-Deoxyadenosine + L-Methionine + Formate + CO (R03472)
- Aminoimidazole ribotide + S-Adenosyl-L-methionine + Reduced acceptor <=> 5-Hydroxybenzimidazole + 5'-Deoxyadenosine + L-Methionine + Formate + Ammonia + Orthophosphate + Acceptor (R11919)

## Orthologs
- phosphomethylpyrimidine synthase [EC:4.1.99.17] (K03147)
- 5-hydroxybenzimidazole synthase [EC:4.1.99.23] (K22465)
- 5-hydroxybenzimidazole synthase [EC:4.1.99.23] (K22466)
